MNXR158935: 3R 3 Hydroxypalmitoyl acyl carrier protein hydro lyase

Reaction: Trans Tetradec 2 enoyl acyl carrier protein + H2O = 3R 3 Hydroxytetradecanoyl acyl carrier protein
Not balanced or not checked.
Compounds:
- Trans Tetradec 2 enoyl acyl carrier protein (MNXM1091740; biggM:2ttdeacp)
- H2O (WATER; mnx:WATER), H2O, charge 0, SMILES [H]O[H]
- 3R 3 Hydroxytetradecanoyl acyl carrier protein (MNXM1091844; biggM:3htdacp)

The same reaction in each source database:
- BiGG HTDHL6 (3R 3 Hydroxypalmitoyl acyl carrier protein hydro lyase): H2O H2O + Trans Tetradec 2 enoyl acyl carrier protein = 3R  3 Hydroxytetradecanoyl acyl carrier protein
